Cell wall biosynthesis in Acetobacter fabarum
Subsystem of Ankrah2021 - Genome scale metabolic model of Drosophila gut microbe Acetobacter fabarum (BioModels MODEL2002040002), a genome-scale metabolic model of Acetobacter fabarum. It holds 1 reaction and 1 gene.

1. UDP-N-acetylglucosamine:undecaprenylphosphate N-acetylglucosamine -1-phosphate transferase (ACGAMT), EC 2.7.8.33
   UDP-N-acetyl-D-glucosamine + Undecaprenyl phosphate ⇌ UMP + Undecaprenyl diphospho N-acetyl-glucosamine  (cytoplasm)
   Genes: HK20_05400